Operon: metNIQ
Species: Escherichia coli K-12 MG1655
Database: RegulonDB 14.5
Location: 220113-222645, reverse strand
Promoter sequences: the transcription start is the capital letter

Genes in order:
1. metN (b0199): L-methionine/D-methionine ABC transporter ATP binding subunit
2. metI (b0198): L-methionine/D-methionine ABC transporter membrane subunit
3. metQ (b0197): L-methionine/D-methionine ABC transporter membrane anchored binding protein

Transcription units:
- metN, metI, metQ, from promoter metNp (sigma70), start -69 from metN, sequence aaagtgctcttcgcataaacctgattgatttagacgtctggatgccttaacatccatttcAttgacggcgttgcccgtttc; activated by HypT-[Met-oxidized]; repressed by MetJ-SAM. Weak evidence, PMID 12218041, 31964733.
